Relations of Homo sapiens PLD1 in PhosphoSitePlus, through Pathway Commons

PLD1 has its phosphorylation controlled by CSNK2A1 [PMID 11171116]; PRKAA2 [PMID 20231899, 23186163, 24719451].